MNXR157514: Galactosyltransferase I LPS core synthesis min

Reaction: Galactosyl-glucosyl-inner-core-oligosaccharide-lipid-A min + UDP = Glucosyl-inner-core-oligosaccharide-lipid-A min + UDP-alpha-D-glucose
Not balanced or not checked.

The same reaction in each source database:
- BiGG GALT1min (Galactosyltransferase I LPS core synthesis min): H+ + UDP C9H11N2O12P2 + Galactosyl-glucosyl-inner-core-oligosaccharide-lipid-A min = UDPglucose + Glucosyl-inner-core-oligosaccharide-lipid-A min
